Equation: N-hydroxy-4-acetylaminobiphenyl = N-acetoxy-4-aminobiphenyl
Participants:
- N-hydroxy-4-acetylaminobiphenyl: CHEBI:16434; formula C14H13NO2, charge 0; SMILES CC(=O)N(O)c1ccc(-c2ccccc2)cc1
- N-acetoxy-4-aminobiphenyl [N-acetoxy-1,1'-biphenyl-4-amine]: CHEBI:16395; formula C14H13NO2, charge 0; SMILES CC(=O)ONc1ccc(-c2ccccc2)cc1
Reaction SMILES (left to right): CC(=O)N(O)C1=CC=C(C2=CC=CC=C2)C=C1>>CC(=O)ONC1=CC=C(C2=CC=CC=C2)C=C1
Status: approved, chemically balanced.

Literature: PMID:4699998

Enzyme classification: EC 2.3.1.56, aromatic-hydroxylamine O-acetyltransferase
Gene Ontology function: GO:0047188 aromatic-hydroxylamine O-acetyltransferase activity
Cross-references: MetaCyc 2.3.1.56-RXN; KEGG R04271
Rhea entry RHEA:20325.
